L-histidine biosynthesis in Psychrobacter arcticus (strain DSM 17307 / VKM B-2377 / 273-4)

Class: Amino-acid biosynthesis

Sub-pathway: L-histidine from 5-phospho-alpha-D-ribose 1-diphosphate
Step 1 of 9: ATP phosphoribosyltransferase, gene hisG (Psyc_1903), UniProt Q4FQF7, EC 2.4.2.17
  1-(5-phospho-beta-D-ribosyl)-ATP + diphosphate = 5-phospho-alpha-D-ribose 1-diphosphate + ATP [RHEA:18473]
  Location: Cytoplasm
  Evidence for the pathway: by sequence model
Step 1 of 9: ATP phosphoribosyltransferase regulatory subunit, gene hisZ (Psyc_0676), UniProt Q4FTX3
  Location: Cytoplasm
  Function: Required for the first step of histidine biosynthesis. May allow the feedback regulation of ATP phosphoribosyltransferase activity by histidine.
  Evidence for the pathway: by sequence model
Step 4 of 9: 1-(5-phosphoribosyl)-5-[(5-phosphoribosylamino)methylideneamino] imidazole-4-carboxamide isomerase, gene hisA (Psyc_2103), UniProt Q4FPV8, EC 5.3.1.16
  1-(5-phospho-beta-D-ribosyl)-5-[(5-phospho-beta-D-ribosylamino)methylideneamino]imidazole-4-carboxamide = 5-[(5-phospho-1-deoxy-D-ribulos-1-ylimino)methylamino]-1-(5-phospho-beta-D-ribosyl)imidazole-4-carboxamide [RHEA:15469]
  Location: Cytoplasm
  Evidence for the pathway: by sequence model
Step 5 of 9: Imidazole glycerol phosphate synthase subunit HisF, gene hisF (Psyc_2068), UniProt Q4FPZ3, EC 4.3.2.10
  5-[(5-phospho-1-deoxy-D-ribulos-1-ylimino)methylamino]-1-(5-phospho-beta-D-ribosyl)imidazole-4-carboxamide + L-glutamine = D-erythro-1-(imidazol-4-yl)glycerol 3-phosphate + 5-amino-1-(5-phospho-beta-D-ribosyl)imidazole-4-carboxamide + L-glutamate + H(+) [RHEA:24793]
  Location: Cytoplasm
  Function: IGPS catalyzes the conversion of PRFAR and glutamine to IGP, AICAR and glutamate. The HisF subunit catalyzes the cyclization activity that produces IGP and AICAR from PRFAR using the ammonia provided by the HisH subunit.
  Evidence for the pathway: by sequence model
Step 5 of 9: Imidazole glycerol phosphate synthase subunit HisH, gene hisH (Psyc_2120), UniProt Q4FPU1, EC 4.3.2.10, 3.5.1.2
  5-[(5-phospho-1-deoxy-D-ribulos-1-ylimino)methylamino]-1-(5-phospho-beta-D-ribosyl)imidazole-4-carboxamide + L-glutamine = D-erythro-1-(imidazol-4-yl)glycerol 3-phosphate + 5-amino-1-(5-phospho-beta-D-ribosyl)imidazole-4-carboxamide + L-glutamate + H(+) [RHEA:24793]
  L-glutamine + H2O = L-glutamate + NH4(+) [RHEA:15889]
  Location: Cytoplasm
  Evidence for the pathway: by sequence model
Step 7 of 9: Histidinol-phosphate aminotransferase 1, gene hisC1 (Psyc_1185), UniProt Q4FSH2, EC 2.6.1.9
  L-histidinol phosphate + 2-oxoglutarate = 3-(imidazol-4-yl)-2-oxopropyl phosphate + L-glutamate [RHEA:23744]
  Cofactors: pyridoxal 5'-phosphate
  Evidence for the pathway: by sequence model
Step 7 of 9: Histidinol-phosphate aminotransferase 2, gene hisC2 (Psyc_1901), UniProt Q4FQF9, EC 2.6.1.9
  L-histidinol phosphate + 2-oxoglutarate = 3-(imidazol-4-yl)-2-oxopropyl phosphate + L-glutamate [RHEA:23744]
  Cofactors: pyridoxal 5'-phosphate
  Evidence for the pathway: by sequence model
Step 9 of 9: Histidinol dehydrogenase, gene hisD (Psyc_1902), UniProt Q4FQF8, EC 1.1.1.23
  L-histidinol + 2 NAD(+) + H2O = L-histidine + 2 NADH + 3 H(+) [RHEA:20641]
  Cofactors: Zn(2+)
  Evidence for the pathway: by sequence model
